Relations of Homo sapiens 3-Methoxy-5-methylphenol in HumanCyc, through Pathway Commons
The pairs below are inferred automatically from reactions and complexes. Any citations are for those, not for the pair itself.

3-Methoxy-5-methylphenol is produced from S-adenosyl-L-methionine zwitterion; orcinol.